UMP biosynthesis via salvage pathway in Streptococcus pyogenes serotype M5 (strain Manfredo)

Class: Pyrimidine metabolism

Sub-pathway: UMP from uracil
Step 1 of 1: Uracil phosphoribosyltransferase, gene upp (SpyM51531), UniProt A2RG73, EC 2.4.2.9
  UMP + diphosphate = 5-phospho-alpha-D-ribose 1-diphosphate + uracil [RHEA:13017]
  Cofactors: Mg(2+)
  Regulation: Allosterically activated by GTP.
  Function: Catalyzes the conversion of uracil and 5-phospho-alpha-D-ribose 1-diphosphate (PRPP) to UMP and diphosphate.
  Evidence for the pathway: by sequence model

Sub-pathway: UMP from uridine
Step 1 of 1: Uridine kinase, gene udk (SpyM50744), UniProt A2RDZ9, EC 2.7.1.48
  uridine + ATP = UMP + ADP + H(+) [RHEA:16825]
  cytidine + ATP = CMP + ADP + H(+) [RHEA:24674]
  Location: Cytoplasm
  Evidence for the pathway: by sequence model
